Candidate Homo sapiens genes, from OCR of the figure and alias matching: TRAF6, TAB1, MYD88, TNF, TOLLIP

Caption: IL-1 signaling in the tumor microenvironment. IL-1 is a critical molecule in inflammation-associated carcinogenesis produced directly by tumor cells or cells of the tumor microenvironment. IL-1 signal transduction is initiated by binding of either form of IL-1 to IL-1 receptor type I (IL-1RI), which undergoes a conformational change allowing the IL-1 receptor accessory protein (IL-1RAcP) to recognize the ligated IL-1RI. IL-1RAcP does not recognize IL-1 but represents an essential component in the IL-1 signaling pathway (Wesche et al., ; Radons et al., ). The naturally occurring IL-1 receptor antagonist (IL-1Ra) also binds to IL-1RI without leading to its activation. Ligand-mediated heterodimerization of the receptor complex leads to recruitment of dimeric myeloid differentiation protein 88 (MyD88) via its TIR domain (Muzio et al., ; Wesche et al., ; Radons et al., ) followed by complex formation between IRAK-4, MyD88, and IL-1RAcP and subsequent phosphorylation of IRAK-4 (Cahill and Rogers, ). After recruitment of IRAK-1/Tollip to the complex, IRAK-1 is initially phosphorylated by IRAK-4 (Born et al., ; Dunne and O’Neill, ). Subsequently, IRAK-1 (and possibly IRAK-2) becomes hyperphosphorylated and dissociates into the cytoplasm where it binds TNF receptor-associated factor 6 (TRAF-6; Cao et al., ). IRAK-1 interacts with membrane-bound TAK-binding protein 2 (TAB-2) as well as TAK-1/TAB-1 complex (Dower and Qwarnstrom, ) followed by translocation of TAB-2 from the plasma membrane to the signalosome and subsequent partial activation of TAK-1 by TAB-2. IRAK-1, presumably as dimer or oligomer, enables dimerization of TRAF-6 resulting in its ubiquitination and activation. In close proximity to TAB-2, TAK-1 is partially activated followed by complete activation through polyubiquitinated TRAF-6 (Kishimoto et al., ; Martin and Wesche, ) enabling activation of numerous signaling cascades. Polyubiquitination of TRAF-6 obviously occurs through IRAK-2 (Keating et al., ). On the one hand, TAK-1 activates certain members of the MAP kinase family leading to activation of AP-1 and ATF (Ninomiya-Tsuji et al., ; O’Neill, ; Hefler et al., ; Blanco et al., ) the latter augmenting NF-κB-mediated transcription via transactivation (Jefferies and O’Neill, ; Cahill and Rogers, ). On the other hand, TAK-1 phosphorylates and activates IKK resulting in phosphorylation and inactivation of IκBα (Wang et al., ). Afterward, IκBα dissociates from the complex with NF-κB and undergoes proteasomal degradation. After phosphorylation, NF-κB translocates to the nucleus and activates NF-κB-dependent gene transcription (Chen and Greene, ). Inhibitors of NF-κB activation are indicated that suppress the inflammatory network in cancer development. IL-1 signaling also involves recruitment of PI3-kinase (PI3K) to the IL-1 receptor complex via the p85 regulatory subunit of PI3K (Reddy et al., ) and subsequent activation of AKT/PKB leading to IKK-dependent activation of NF-κB and AP-1 (Cahill and Rogers, ). Receptor ligation can also activate numerous G proteins resulting in activation of AP-1 and ATF mediated by several MAP kinases and an IκBα-independent transactivation of NF-κB (Singh et al., ; Jefferies and O’Neill, ). IL-1 signaling finally regulates gene expression of a great variety of tumorigenic factors including pro-angiogenic factors (IL-8, VEGF), growth factors (IL-6, GM-CSF), anti-apoptotic factors (Bcl-XL, c-FLIP), invasion-promoting factors (MMP-2, MMP-7, MMP-9, uPA), inflammatory enzymes (PGHS-2, LOX), prostaglandins, iNOS, chemokines (CCL2, CCL20, IL-8), and pro-inflammatory cytokines (IL-1, IL-6, IL-23, TNF, TGF-β, EGF, RANKL).
Paper: Chronic Inflammation in Cancer Development. Gabriele Multhoff, et al. Front Immunol. 2011;2:98. PMC3342348, F1
Pathway figure: IL-1 signaling in the tumor microenvironment
